MYO5A
Type: protein
Organism: Homo sapiens
Identifier: Q9Y4I1
Protein name: Unconventional myosin-Va

Targets:
1. MYO5A up-regulates Dense-core_vesicle_exocytosis (phenotype) (indirect). PMID 21077886
2. MYO5A up-regulates the activity of ACTB by binding. PMID 21077886
3. MYO5A up-regulates the activity of VAMP2 by binding. PMID 21077886